Candidate Homo sapiens genes, from OCR of the figure and alias matching: FANCA, FANCC, FANCB, FANCE, FANCF, FANCM, FANCG, FANCL, E2F1, FANCD2, BRCA1

Caption: Model depicting the E2Fs-FA/BRCA axis in the control of cell fate. The model shown depicts the E2F-regulated expression of the FA/BRCA pathway as key determinants for cells entering into the DNA damage/repair pathway or the S phase of the cell cycle. Otherwise, cells go into apoptosis, which is exclusively regulated by E2F1 among the E2Fs. The promoter regions cloned for FANCA, FANCC, and FANCJ were identified as target sequences of E2Fs in the present study (surrounded by box). The regulation of FANCD2, FANCG, and FANCL as well as BRCA1 by E2Fs has also been previously reported or deposited in the public database (underlined). As posttranslational events, FANCA, FANCC, FANCE, FANCF, FANCG, and FANCL proteins trigger monoubiquitination of the FANCD2 protein during the S phase of the cell cycle and after DNA damage. Monoubiquitinated FANCD2 colocalizes in nuclear foci with BRCA1, FANCD1, and NBS1.
Paper: Systems Biology-Based Identification of Crosstalk between E2F Transcription Factors and the Fanconi Anemia Pathway. Moe Tategu, et al. Gene Regul Syst Bio. 2007;1:1-8. PMC2759144, F4
Pathway figure: Model depicting the E2Fs-FA/BRCA axis in the control of cell fate
